Drug: Evogliptin (INN)
KEGG drug D11023

Properties
  Formula: C19H26F3N3O3
  Exact mass: 401.1926
  Mol weight: 401.42

Efficacy
  Antidiabetic, Dipeptidyl peptidase-4 (DPP-4) inhibitor

Targets
  DPP4 (CD26)

Pathways of the targets
  Protein digestion and absorption (hsa04974)

Interactions
  Drug interaction

Class
  Antidiabetic agent
  DG02044  Hypoglycemic agent
  DG01601  DPP-4 inhibitor

Classification
  Anatomical Therapeutic Chemical (ATC) classification > A ALIMENTARY TRACT AND METABOLISM > A10 DRUGS USED IN DIABETES > A10B BLOOD GLUCOSE LOWERING DRUGS, EXCL. INSULINS > A10BH Dipeptidyl peptidase 4 (DPP-4) inhibitors > A10BH07 Evogliptin
  Drug groups > Antidiabetic agent > DG02044  Hypoglycemic agent > DG01601  DPP-4 inhibitor
  Target-based classification of drugs > Peptidases and inhibitors > Serine peptidases > Prolyl oligopeptidase family > DPP4 (CD26)

Comment
  ATC code: A10BH07

Cross-references
  CAS: 1222102-29-5
  PubChem: 350078342
  PDB-CCD: 8VU[PDBj]
